MNXR197999: malonyl-CoA:cyanidin-3-O-(6-caffeoyl-beta-D-glucoside)-5-O-beta-D-glucoside 6'''-O-malonyltransferase

Reaction: malonyl-CoA (MNXM1106093) + Cyanidin 3-O-(6-O-para-coumaroyl)glucoside-5-O-glucoside (MNXM1369264) + H(+) (MNXM1) = Malonylshisonin (MNXM1372114) + CoA (MNXM727276)
Mass and charge balanced.
Compounds:
- malonyl-CoA (MNXM1106093; chebi:57384), C24H33N7O19P3S, charge -5, SMILES CC(C)(COP(=O)([O-])OP(=O)([O-])OC[C@H]1O[C@@H](N2C=NC3=C2N=CN=C3N)[C@H](O)[C@@H]1OP(=O)([O-])[O-])[C@@H](O)C(=O)NCCC(=O)NCCSC(=O)CC(=O)[O-]
- Cyanidin 3-O-(6-O-para-coumaroyl)glucoside-5-O-glucoside (MNXM1369264; chebi:29561), C36H37O18, charge 1, SMILES O=C(/C=C/C1=CC=C(O)C=C1)OC[C@H]1O[C@@H](OC2=CC3=C(O[C@@H]4O[C@H](CO)[C@@H](O)[C@H](O)[C@H]4O)C=C(O)C=C3[O+]=C2C2=CC=C(O)C(O)=C2)[C@H](O)[C@@H](O)[C@@H]1O
- H(+) (MNXM1; mnx:PROTON), H, charge 1, SMILES [H+]
- Malonylshisonin (MNXM1372114; chebi:80435), C39H39O21, charge 1, SMILES O=C(O)CC(=O)OC[C@H]1O[C@@H](OC2=C3C=C(O[C@@H]4O[C@H](COC(=O)/C=C/C5=CC=C(O)C=C5)[C@@H](O)[C@H](O)[C@H]4O)C(C4=CC(O)=C(O)C=C4)=[O+]C3=CC(O)=C2)[C@H](O)[C@@H](O)[C@@H]1O
- CoA (MNXM727276; chebi:57287), C21H32N7O16P3S, charge -4, SMILES CC(C)(COP(=O)([O-])OP(=O)([O-])OC[C@H]1O[C@@H](N2C=NC3=C2N=CN=C3N)[C@H](O)[C@@H]1OP(=O)([O-])[O-])[C@@H](O)C(=O)NCCC(=O)NCCS
EC numbers: 2.3.1.172 (anthocyanin 5-O-glucoside 6'''-O-malonyltransferase)

The same reaction in each source database:
- KEGG R07910 (malonyl-CoA:cyanidin-3-O-(6-caffeoyl-beta-D-glucoside)-5-O-beta-D-glucoside 6'''-O-malonyltransferase): Cyanidin 3-O-(6-O-p-coumaroyl)glucoside-5-O-glucoside + Malonyl-CoA <=> Malonylshisonin + CoA
- MetaCyc RXN-8171: shisonin + malonyl-CoA => malonylshisonin + coenzyme A
- SABIO-RK 13601: Malonyl-CoA + Cyanidin 3-O-(6-O-p-coumaroyl)glucoside-5-O-glucoside = Coenzyme A + Malonylshisonin
